Reaction: H2O + O2 + Cadaverine <-> NH3 + H2O2 + 5-Aminopentanal (SABIO-RK)
Pathways: Biosynthesis of secondary metabolites; Metabolic pathways; Tropane, piperidine and pyridine alkaloid biosynthesis
KEGG Reaction: R06740
MetaNetX Reaction: MNXR110497
MetaCyc Reaction: RXN-11784

Hyoscyamus niger: primary-amine oxidase (EC 1.4.3.21). Source: Diamine Oxidase from Cultured Roots of Hyoscyamus niger: Its Function in Tropane Alkaloid Biosynthesis (PMID 16667438).
  Cadaverine + H2O + O2 => 5-Aminopentanal + NH3 + H2O2; tissue root; rate law Michaelis-Menten; pH 7.4, 37 °C; Km(Cadaverine) 0.00625 ± 0.00126 M, Vmax 1.96e-11 ± 1.5e-12 katal
Lathyrus cicera: diamine oxidase (EC 1.4.3.22). Source: Inactivation of copper-containing amine oxidases by turnover products (PMID 14686927).
  Cadaverine + O2 + H2O => H2O2 + 5-Aminopentanal + NH3; rate law Michaelis-Menten; pH 7.2, 25 °C; kcat/Km(Cadaverine) 1.6e+06 M^-1 s^-1, kcat 159 s^-1
Nicotiana tabacum: primary-amine oxidase (EC 1.4.3.21), MPO1 (A4GZ88). Source: Cloning and characterization of a Nicotiana tabacum methylputrescine oxidase transcript (PMID 17174363).
  Cadaverine + H2O + O2 => H2O2 + 5-Aminopentanal + NH3; tissue root; rate law Michaelis-Menten; recombinant; pH 7.4, 37 °C; Km(Cadaverine) 0.00179 ± 0.00016 M, Vmax 5.2e-09 ± 8e-10 katal
Nicotiana tabacum: primary-amine oxidase (EC 1.4.3.21), MPO1 (A4GZ88). Source: Molecular cloning of N-methylputrescine oxidase from tobacco (PMID 17283012).
  Cadaverine + O2 + H2O => NH3 + 5-Aminopentanal + H2O2; tissue root; recombinant; pH 7.4, 37 °C; concentration(Cadaverine) 0 to 0.002 M, Vmax 7.15e-07 ± 1.09e-07 katal g^-1, Km(Cadaverine) 0.000362 ± 0.000316 M
Pisum sativum: primary-amine oxidase (EC 1.4.3.21), Q43077. Source: Diamine Oxidase from Cultured Roots of Hyoscyamus niger: Its Function in Tropane Alkaloid Biosynthesis (PMID 16667438).
  O2 + H2O + Cadaverine => NH3 + H2O2 + 5-Aminopentanal; tissue epicotyl; rate law Michaelis-Menten; pH 7.4, 37 °C; concentration(Cadaverine) 0 to 0.002 M, Vmax 9.62e-11 ± 5.5e-12 katal, Km(Cadaverine) 0.00026 ± 3e-05 M
Sus scrofa: diamine oxidase (EC 1.4.3.22), AOC1 (Q9TRC7). Source: Diamine Oxidase from Cultured Roots of Hyoscyamus niger: Its Function in Tropane Alkaloid Biosynthesis (PMID 16667438).
  O2 + Cadaverine + H2O => H2O2 + NH3 + 5-Aminopentanal; tissue kidney; rate law Michaelis-Menten; pH 7.4, 37 °C; Km(Cadaverine) 0.0003 ± 1e-05 M, Vmax 2.05e-11 ± 2e-13 katal